# Isopropyl palmitate (NF)
KEGG drug D04632

## Properties
* Formula: C19H38O2
* Exact mass: 298.2872
* Mol weight: 298.50

## Efficacy
* Pharmaceutic aid (vehicle, oleaginous)

## Cross-references
* CAS: 142-91-6
* PubChem: 47206475
* LigandBox: D04632
* NIKKAJI: J11.002G
